MNXR103083: Phosphatidic acid phosphatase (C18:1,C18:1)

Reaction: Diacylglycerol (homo sapiens, C18:1, C18:1) + phosphate = Phosphatidic acid (homo sapiens, C18:1, C18:1) + H2O
Not balanced or not checked.
Compounds:
- Diacylglycerol (homo sapiens, C18:1, C18:1) (MNXM145896; biggM:dag_hs_18_1_18_1)
- phosphate (MNXM9; chebi:43474), HO4P, charge -2, SMILES [H]OP(=O)([O-])[O-]
- Phosphatidic acid (homo sapiens, C18:1, C18:1) (MNXM146431; biggM:pa_hs_18_1_18_1)
- H2O (WATER; mnx:WATER), H2O, charge 0, SMILES [H]O[H]

The same reaction in each source database:
- BiGG PPAP_18_1_18_1 (Phosphatidic acid phosphatase (C18:1,C18:1)): Phosphate + Diacylglycerol (homo sapiens, C18:1, C18:1) = H2O H2O + Phosphatidic acid (homo sapiens, C18:1, C18:1)
